ZnCl2 (cpd29628) in ModelSEED biochemistry

formula Cl2Zn, charge 0, mass 136.286

Synonyms: Zinc chloride; dichlorozinc; zinc chloride; zinc dichloride

MetaCyc CPD-18101

Formed in:
- ZnCl2 [inside] <=> ZnCl2 [outside] (rxn39124)